Organism: Bacillus cereus (strain ATCC 14579 / DSM 31 / CCUG 7414 / JCM 2152 / NBRC 15305 / NCIMB 9373 / NCTC 2599 / NRRL B-3711)

Sub-pathway: putrescine from agmatine
Step 1 of 1: Agmatinase, gene speB (BC_5370), UniProt Q814Q2, EC 3.5.3.11
  agmatine + H2O = urea + putrescine [RHEA:13929]
  Cofactors: Mn(2+)
  Function: Catalyzes the formation of putrescine from agmatine.

Pathway: putrescine biosynthesis via agmatine pathway (amine and polyamine biosynthesis) in Bacillus cereus (strain ATCC 14579 / DSM 31 / CCUG 7414 / JCM 2152 / NBRC 15305 / NCIMB 9373 / NCTC 2599 / NRRL B-3711).
